Text mining of the figure suggests these Homo sapiens genes: IL2, FGFR2, ATM, STAT1, BCL2, BAD, EGFR, VCAM1, UNG, FOS, RELB, REL, JUNB, TNF, NFKB2, NFKB1, JUND, EPO, ATF2, STAM, OTOR, LPA, EGF, TLR4, TPO, RHOA, TRAF6, STAT4, RAN, JUN, CA1, EPOR

Caption: Thepotential target proteins of NF-κB protein family.
Paper: Identification of key regulatory genes connected to NF-κB family of proteins in visceral adipose tissues using gene expression and weighted protein interaction network. Jamal S. M. Sabir, et al. PLoS One. 2019;14(4):e0214337. PMC6478283, Fig 13
Pathway figure: Identification of key regulatory genes connected to NFKB family of proteins in visceral adipose tissues using gene expression and weighted protein interaction network
